# Bethlem myopathy
KEGG disease H01340
Category: Nervous system disease; Musculoskeletal disease

Bethlem myopathy is one of the collagen VI myopathies, caused by mutation of COL6A. Bethlem myopathy is usually inherited in an autosomal dominant manner, but a rare autosomal recessive inheritance has recently been reported. This disease is characterized by a combination of proximal muscle weakness and contractures of finger, elbow, and ankle joints.

Genes:
(BTHLM1A) COL6A1 (collagen type VI alpha 1 chain)
(BTHLM1B) COL6A2 (collagen type VI alpha 2 chain)
(BTHLM1C) COL6A3 (collagen type VI alpha 3 chain)

Pathways:
PI3K-Akt signaling pathway (hsa04151)
Integrin signaling (hsa04518)
Focal adhesion (hsa04510)
ECM-receptor interaction (hsa04512)

Networks:
Integrin signaling (nt06548)

Parent group:
Collagen VI myopathy
Congenital muscular dystrophies (CMD/MDC)

Subgroups:
Bethlem myopathy 2

Classification:
Human diseases in ICD-11 classification > 08 Diseases of the nervous system > Diseases of neuromuscular junction or muscle > Primary disorders of muscles > 8C70  Muscular dystrophy
Pathway-based classification of diseases > Cellular processes > nt06548  Integrin signaling

Cross-references:
ICD-11: 8C70.6
MeSH: C535436
OMIM: 158810 620725 620726

References:
Lampe AK et al. Collagen Type VI-Related Disorders GeneReviews (1993)
Gualandi F et al. Autosomal recessive Bethlem myopathy. Neurology 73:1883-91 (2009) doi:10.1212/WNL.0b013e3181c3fd2a
Jobsis GJ et al. Type VI collagen mutations in Bethlem myopathy, an autosomal dominant myopathy with contractures. Nat Genet 14:113-5 (1996) PMID:8782832 [BTHLM1A BTHLM1B]
Pan TC et al. Missense mutation in a von Willebrand factor type A domain of the alpha 3(VI) collagen gene (COL6A3) in a family with Bethlem myopathy. Hum Mol Genet 7:807-12 (1998) PMID:9536084 [BTHLM1C]
